# TBK1-TRAF3 complex

Organism: Homo sapiens
Source: CORUM
Cell line: HEK293 cells
Purification: anti bait coimmunoprecipitation
Reference: PMID 18614628

Viruses have evolved several strategies to evade the immune system of the host. Infection with NY-1 hantavirus disrupts TBK1-TRAF3 complex formation by interaction of NY-1 hantavirus Gn protein with TRAF3 thereby inhibiting cellular interferon responses. (PMID:18614628)

Subunits (2):
- TBK1 (TANK binding kinase 1): Serine/threonine-protein kinase TBK1
- TRAF3 (TNF receptor associated factor 3): TNF receptor-associated factor 3

Functions: pattern recognition receptor signaling pathway; modulation by virus of host process; positive regulation of type I interferon production; RIG-I signaling pathway; innate immune response; defense response to virus
